Reaction: 1,2-Diacyl-sn-glycerol(16:1(9Z)/14:0) (MNXM1091519) + Phosphatidylcholine(18:1(9Z)/18:2(9Z,12Z)) (MNXM1093766) = 1-18:1(9Z)-2-lysophosphatidylcholine (MNXM1091652) + Triacylglycerol (16:1(9Z)/14:0/18:2(9Z,12Z)) (MNXM1094188)
Not balanced or not checked.

The same reaction in each source database:
- BiGG: 1-18:1(9Z)-2-lysophosphatidylcholine + Triacylglycerol (16:1(9Z)/14:0/18:2(9Z,12Z)) = 1,2-Diacyl-sn-glycerol(16:1(9Z)/14:0) + Phosphatidylcholine(18:1(9Z)/18:2(9Z,12Z))

Names: Phospholipid: diacylglycerol acyltransferase (16:1(9Z)/14:0/18:2(9Z,12Z))

Source identifiers: BiGG PLDAGAT_HDE_MYRS_LNA_PC_6_c
MetaNetX MNXR161441
